BLLF1+UBC
Organism: Homo sapiens
Identifier: complex of P03200_P0CG48

Regulation collected from pathway and interaction resources:
ADRM1+PSMA1+PSMA2+PSMA3+PSMA4+PSMA5+PSMA6+PSMA7+PSMB1+PSMB2+PSMB3+PSMB4+PSMB5+PSMB6+PSMB7+PSMC1+PSMC2+PSMC3+PSMC4+PSMC5+PSMC6+PSMD1+PSMD11+PSMD12+PSMD13+PSMD14+PSMD2+PSMD3+PSMD4+PSMD6+PSMD7+PSMD8+SEM1 complex inhibits BLLF1+UBC [SIGNOR; PMID 15571818]